Organisms with evidence: Escherichia coli str. K-12 substr. MG1655, Drosophila melanogaster, Homo sapiens, Neomoorella thermoacetica, Methylorubrum extorquens AM1, Bacillus methanolicus, Mycoplasmoides pneumoniae M129, Lathyrus oleraceus, Peptoclostridium acidaminophilum, Gottschalkia purinilytica, Salmonella enterica subsp. enterica serovar Typhimurium str. LT2, Acetoanaerobium sticklandii, Thermotoga maritima, Clostridium acetobutylicum ATCC 824, Chlamydomonas reinhardtii, Clostridium kluyveri, Methanosarcina thermophila, Moraxella sp., [Candida] boidinii, Methanococcus maripaludis, Arabidopsis thaliana
Source: MetaCyc
The source copy stores no step order; order and directions below are inferred from shared metabolites.

Steps:
1. purine + H2O + an oxidized unknown electron carrier => hypoxanthine + a reduced unknown electron carrier (EC 1.17.99.M4)
   enzyme: purine hydroxylase, gene not recorded (protein purine hydroxylase α subunit + purine hydroxylase β subunit + purine hydroxylase γ subunit + purine hydroxylase δ subunit); activated by Se0; inhibited by hydrogen cyanide
2. hypoxanthine + an oxidized unknown electron carrier + H2O => xanthine + a reduced unknown electron carrier (EC 1.17.99.M4)
   enzyme: hypoxanthine hydroxylase, gene not recorded
3. H+ + H2O + guanine => ammonium + xanthine (EC 3.5.4.3)
   enzyme: guanine deaminase [Escherichia coli], encoded by guaD (b2883); cofactors: Zn2+; inhibited by o-phenanthroline; located in cytosol
   enzyme: guanine deaminase, gene not recorded
   enzyme: guanine deaminase [Drosophila melanogaster], encoded by DhpD (CG18143); inhibited by guanosine, adenine, lumazine, allopurinol, fluoride, p-chloromercuribenzoate, adenosine
   enzyme: guanine deaminase [Homo sapiens], encoded by GDA (Q9Y2T3); cofactors: Zn2+; activated by Mn2+; inhibited by 5-amino-4-imidazolecarboxyamide (competitive), p-hydroxymercuribenzoate (noncompetitive)
   enzyme: guanine deaminase, gene not recorded; inhibited by Zn2+
4. xanthine + H2O => H+ + 5-ureidoimidazole-4-carboxylate
   enzyme: xanthine amidohydrolase, gene not recorded
   follows step 2
5. 5-ureidoimidazole-4-carboxylate + H2O + 2 H+ => 5-aminoimidazole-4-carboxylate + CO2 + ammonium (EC 3.5.1.-)
   enzyme: 4-ureido-5-imidazolecarboxylate amidohydrolase, gene not recorded; activated by Fe2+ (allosteric), Mn2+ (allosteric)
6. 5-aminoimidazole-4-carboxylate => 4-aminoimidazole + CO2
   enzyme: 4-aminoimidazolecarboxylate decarboxylase, gene not recorded
7. 4-aminoimidazole + H2O + H+ => ammonium + 3,5-dihydro-4H-imidazol-4-one (EC 3.5.4.8)
   enzyme: 4-aminoimidazole deaminase, gene not recorded; activated by Fe2+ (allosteric)
8. 3,5-dihydro-4H-imidazol-4-one + H2O => N-formimino-glycine (EC 3.5.2.-; spontaneous)
   enzyme: 4-imidazolonase, gene not recorded
9. a 5-formiminotetrahydrofolate + 2 H+ <=> ammonium + a 5,10-methenyltetrahydrofolate (EC 4.3.1.4)
   enzyme: formimidoyltetrahydrofolate cyclodeaminase, gene not recorded; inhibited by Zn2+, a tetrahydrofolate (competitive)
   enzyme: formimidoyltetrahydrofolate cyclodeaminase [Homo sapiens], encoded by FTCD (O95954)
   follows step 12
10. a 5,10-methenyltetrahydrofolate + H2O <=> an N10-formyltetrahydrofolate + H+ (EC 3.5.4.9)
   enzyme: methenyltetrahydrofolate cyclohydrolase [Escherichia coli], encoded by folD (b0529); inhibited by 10-formyl-tetrahydrofolate mono-L-glutamate (competitive); located in cytosol
   enzyme: methenyltetrahydrofolate cyclohydrolase [Moorella thermoacetica], encoded by folD (Moth_1516)
   enzyme: methenyltetrahydrofolate cyclohydrolase [Homo sapiens], encoded by MTHFD2 (P13995); located in mitochondrion
   enzyme: methenyl tetrahydrofolate cyclohydrolase [Methylobacterium extorquens], encoded by fchA (MexAM1_META1p1729)
   enzyme: 5,10-methenyl-tetrahydropteroyl-[γ-Glu] 5-hydrolase (decyclizing), gene not recorded (protein CYC subunits); inhibited by 7,8-dihydrofolate monoglutamate (competitive)
   enzyme: methenyl tetrahydrofolate cyclohydrolase, gene not recorded (protein FolD)
   enzyme: methenyltetrahydrofolate cyclohydrolase [Bacillus methanolicus], encoded by folD (I3EAB7)
   enzyme: methenyltetrahydrofolate cyclohydrolase [Homo sapiens], encoded by MTHFD1 (P11586)
   enzyme: methenyltetrahydrofolate cyclohydrolase [Mycoplasma pneumoniae], encoded by folD (MPN_017)
   enzyme: 5,10-methenyltetrahydrofolate 5-hydrolase (decyclizing), gene not recorded (protein CYC subunits)
   enzyme: methenyltetrahydrofolate cyclohydrolase, encoded by folD
   enzyme: methenyltetrahydrofolate cyclohydrolase [Pisum sativum], encoded by AF030516; located in cytosol
11. an N10-formyltetrahydrofolate + H2O => a tetrahydrofolate + formate + H+ (EC 3.5.1.10)
   enzyme: 10-formyltetrahydrofolate hydrolase [Homo sapiens], encoded by ALDH1L1 (O75891), ALDH1L2 (Q3SY69)
   enzyme: formyltetrahydrofolate deformylase [Escherichia coli], encoded by purU (b1232); activated by L-methionine; inhibited by glycine; located in cytosol
12. N-formimino-glycine + a tetrahydrofolate <=> a 5-formiminotetrahydrofolate + glycine (EC 2.1.2.4)
   enzyme: glycine formimidoyltransferase, gene not recorded (protein glycine formimidoyltransferase subunit); inhibited by Zn2+ (competitive), Cu2+ (competitive), 2-hydroxy-2-deaminotetrahydrofolate (competitive), Mn2+ (competitive), Fe2+ (competitive)
   follows step 8
13. glycine + phosphate + a reduced thioredoxin + H+ => acetyl phosphate + ammonium + an oxidized thioredoxin + H2O (EC 1.21.4.2)
   enzyme: glycine reductase [Peptoclostridium acidaminophilum], encoded by grdC (P54935) + grdD (Q47878) + grdB (Q9R4G8) + grdA1 (P50972), grdE
   enzyme: glycine reductase [Clostridium purinilyticum], encoded by grdA (P26970) + grdB (P55793); activated by Se0 (allosteric)
   enzyme: glycine reductase [Clostridium purinilyticum], encoded by grdD, grdC, grdE
14. ADP + acetyl phosphate <=> ATP + acetate (EC 2.7.2.15, 2.7.2.1)
   enzyme: acetate kinase [Salmonella enterica], encoded by eutP (STM2469), eutQ (STM2468)
   enzyme: acetate kinase, gene not recorded
   enzyme: acetate kinase [[Clostridium] sticklandii], encoded by ackA (E3PRH0)
   enzyme: acetate kinase [Escherichia coli], encoded by purT (b1849); located in cytosol
   enzyme: acetate kinase [Thermotoga maritima], encoded by ackA (TM_0274); cofactors: Mn2+; located in cytosol
   enzyme: acetate kinase [Clostridium acetobutylicum], encoded by ackA (CA_C1743); cofactors: Mn2+; inhibited by p-hydroxymercuribenzoate, Hg2+
   enzyme: acetate kinase, gene not recorded (protein Ack); cofactors: Mg2+; inhibited by phenylglyoxal, diethylpyrocarbonate
   enzyme: acetate kinase, gene not recorded; activated by Mg2+ (allosteric)
   enzyme: acetate kinase [Escherichia coli], encoded by ackA (b2296); cofactors: Mg2+; inhibited by p-chloromercuribenzoate; located in cytosol
   enzyme: acetate kinase [Chlamydomonas reinhardtii], encoded by ACK1 (A8J000); located in chloroplast
   enzyme: acetate kinase [Clostridium kluyveri], encoded by ackA (CKL_1391)
   enzyme: acetate kinase [Mycoplasma pneumoniae], encoded by ackA (MPN_533); located in cytosol
   enzyme: acetate kinase [Methanosarcina thermophila], encoded by ack
15. formate + NAD+ <=> CO2 + NADH (EC 1.17.1.9)
   enzyme: NAD-dependent formate dehydrogenase [Moraxella sp.], encoded by fdh (O08375); inhibited by azide, hydrogen cyanide, Ag+, N-ethylmaleimide, Hg2+, 5,5'-dithio-bis-2-nitrobenzoate
   enzyme: formate dehydrogenase, gene not recorded (protein NAD-dependent formate dehydrogenase monomer); cofactors: FMN; inhibited by p-hydroxymercuribenzoate, NADH (competitive), nitrate (competitive), azide (competitive), hydrogen cyanide
   enzyme: NAD-dependent formate dehydrogenase, gene not recorded (protein NAD-dependent formate dehydrogenase subunit); cofactors: bis(guanylyl tungstenpterin) cofactor; activated by Se0; inhibited by EDTA, hydrogen cyanide, hν, oxygen
   enzyme: NAD-dependent formate dehydrogenase [Methylobacterium extorquens], encoded by fdh1A (Q8KTI7) + fdh1B (Q8KTI8); cofactors: bis(guanylyl tungstenpterin) cofactor, an iron-sulfur cluster, FMN; inhibited by azide
   enzyme: formate dehydrogenase [Candida boidinii], encoded by FDH1 (O13437)
   enzyme: NAD-dependent formate dehydrogenase, gene not recorded (protein NAD-dependent formate dehydrogenase α subunit + NAD-dependent formate dehydrogenase β subunit); cofactors: FMN, an iron-sulfur cluster
   enzyme: NAD+-dependent formate dehydrogenase [Methanococcus maripaludis], encoded by fdhB1 (MMP1297) + fdhA1 (MMP1298)
   enzyme: NAD-dependent formate dehydrogenase, gene not recorded (protein NAD-linked formate dehydrogenase δ subunit + NAD-linked formate dehydrogenase γ subunit + NAD-linked formate dehydrogenase β subunit + NAD-linked formate dehydrogenase α subunit); cofactors: bis(guanylyl molybdopterin) cofactor, a flavin, an iron-sulfur cluster; inhibited by chloride, nitrite, NADP+, azide, cyanate
   enzyme: formate dehydrogenase [Arabidopsis thaliana], encoded by FDH1 (At5g14780)

Genes (30): guaD, DhpD, GDA, FTCD, folD, MTHFD2, fchA, MTHFD1, AF030516, ALDH1L1, purU, ALDH1L2, grdC, grdD, grdB, grdA1, grdA, grdE, eutP, ackA, purT, ACK1, eutQ, ack, fdh, fdh1A, fdh1B, FDH1, fdhB1, fdhA1

This is the pathway purine nucleobases degradation I (anaerobic)

Identifier: P164-PWY
Synonyms: purine fermentation
Pathway class: Fermentation; Purine Nucleotide Degradation
Expected taxonomic range: Bacillota
